A KEGG ortholog group

## Pathways
Endocytosis (map04144)
Longevity regulating pathway - worm (map04212)

## Functional classification
KEGG Orthology (KO) > Brite Hierarchies > Protein families: genetic information processing > Membrane trafficking
Membrane trafficking > Protein recycling > Others > WASH complex

This ortholog is WASH complex subunit 1.
KEGG ortholog K18461
Symbol: WASHC1, WASH1

## Genes in model organisms
Homo sapiens (human): WASHC1, 124908094, WASH
Mus musculus (house mouse): Washc1
Drosophila melanogaster (fruit fly): wash
Caenorhabditis elegans (nematode): ddl-2
Rattus norvegicus (rat): Washc1
Danio rerio (zebrafish): washc1

## Cross-references
GO: 0043014
TC: 9.A.3.1.2

## References
Gomez TS and Billadeau DD. A FAM21-containing WASH complex regulates retromer-dependent sorting. Dev Cell 17:699-711 (2009) doi:10.1016/j.devcel.2009.09.009
